Complex: PDZK1-PLCB3-SSTR5 complex
Species: Homo sapiens
Database: CORUM
Description: Phospholipase C-beta (PLC-beta) is a key molecule in G protein-coupled receptor (GPCR)-mediated signaling. The formation of complexes between somatostatin receptors (SSTRs 1-5), PDZK1 (PDZ domain-containing 1), and PLC-beta3 is essential for the specific activation of PLC-beta3 and the subsequent physiologic responses by somatostatin (SST). SSTR5 not only interacted with PDZK1 but also interacted with endogenous PLC-beta3, but not with PLC-beta1. It was also confirmed that other SSTR isotypes (SSTR1-4) interact with PDZK1 and form complexes with PLC-beta3.
Functions: G protein-coupled receptor signaling pathway; type 5 somatostatin receptor binding; somatostatin signaling pathway
Cell line: HEK293 cells
Purification: coimmunoprecipitation; far western blotting; pull down
Reference: PMID 22528496

Subunits (3):
- SSTR5 (somatostatin receptor 5): Somatostatin receptor type 5
- PDZK1 (PDZ domain containing 1): Na(+)/H(+) exchange regulatory cofactor NHE-RF3
- PLCB3 (phospholipase C beta 3): 1-phosphatidylinositol 4,5-bisphosphate phosphodiesterase beta-3
